EC 2.1.3.1: methylmalonyl-CoA carboxytransferase (BRENDA) (part 2 of 2)
Reaction: (S)-methylmalonyl-CoA + pyruvate = propanoyl-CoA + oxaloacetate

Yamada, M.; Natsume, R.; Nakamatsu, T.; Horinouchi, S.; Kawasaki, H.; Senda, T. Crystallization and preliminary crystallographic analysis of DtsR1, a carboxyltransferase subunit of acetyl-CoA carboxylase from Corynebacterium glutamicum (2007), Acta Crystallogr. Sect. F, 63, 120-122.
Organisms: Corynebacterium glutamicum
Molecular weight: 58000 Da (determined by SDS-PAGE)
Crystal structure: DtsR1 is crystallized by the sitting-drop vapour-diffusion method using polyethylene glycol 6000 as a precipitant
Cloning: the dtsR1 gene is subcloned from a pUC19 plasmid carrying the dtsR1 gene into the pET26b+ expression vector
Purification: using a chelating Sepharose FF column with immobilized Ni2+
Names used: carboxyltransferase subunit of acetyl-CoA carboxylase; DtsR1

Bhat, R.K.; Berger, S. The 5S subunit of transcarboxylase interacts with free biotin as studied by transferred-NOESY and Saturation Transfer Difference NMR (2008), Protein Pept. Lett., 15, 624-629.
Organisms: Propionibacterium freudenreichii subsp. shermanii
Natural substrates and products: (S)-methylmalonyl-CoA + pyruvate -> propanoyl-CoA + oxaloacetate
Cofactors: biotin
Subunits: multimer
Molecular weight: 12000 Da (1.3S subunit, biotinyl subunit, 12 per complex); 55000 Da (native recombinant protein after intein tag cleavage); 95000 Da (5S subunit, recombinant fusion protein, 505 amino acids); 110000 Da (5S subunit, outer subunit, six per complex); 330000 Da (12S subunit, central hexameric core)
Cloning: the 5S subunit protein is expressed as intein fusion protein in pTXB1 vector at the N-terminus in BL21DE3 Escherichia coli cells
Purification: on chitin column beads, the intein tag is removed by auto-splicing
Names used: 5S subunit of transcarboxylase; transcarboxylase

Jia, Y.; Zhong, J.J. Enhanced production of ansamitocin P-3 by addition of Mg2+ in fermentation of Actinosynnema pretiosum (2011), Biores. Technol., 102, 10147-10150.
Organisms: Actinosynnema pretiosum, Actinosynnema pretiosum ATCC 31565
Metals and ions: Mg2+ (MCT activity is inhibited at 48 h by Mg2+, and then enhanced to a higher level compared with the control, increase of AP3 production is optimally at 2 mM) [Actinosynnema pretiosum]; Mn2+ (activates AP3 production slightly at 5 mM) [Actinosynnema pretiosum]; cell growth in presence of different metal ions, overview [Actinosynnema pretiosum]; Zn2+ (activates AP3 production slightly at 2 mM) [Actinosynnema pretiosum]
Inhibitors (-): Co2+ (inhibits AP3 production at 0.5-2 mM) [Actinosynnema pretiosum]; Cu2+ (inhibits AP3 production slightly at 0.5 mM) [Actinosynnema pretiosum]
Function: physiological function (the enzyme is involved in production of anticancer ansamitocin P-3, AP-3 by submerged cultures of Actinosynnema pretiosum in medium containing agro-industrial residues. The production is increased by addition of metal ions, especially Mg2+) [Actinosynnema pretiosum]
Names used: MCT [Actinosynnema pretiosum]; methylmalonyl-CoA carboxyltransferase [Actinosynnema pretiosum]

Wang, Z.; Lin, M.; Wang, L.; Ammar, E.; Yang, S. Metabolic engineering of Propionibacterium freudenreichii subsp. shermanii for enhanced propionic acid fermentation: Effects of overexpressing three biotin-dependent carboxylases (2015), Process Biochem., 50, 194-204.
Organisms: Propionibacterium freudenreichii, Propionibacterium freudenreichii DSM 4902
Protein: subsp. shermanii, gene mmc [Propionibacterium freudenreichii, Propionibacterium freudenreichii DSM 4902]
Natural substrates and products: (S)-methylmalonyl-CoA + pyruvate -> propanoyl-CoA + oxaloacetate [Propionibacterium freudenreichii, Propionibacterium freudenreichii DSM 4902]
Function: metabolism (the enzyme is one of three biotin-dependent carboxylases in the dicarboxylic acid pathway controlling the carbon fluxin the Wood-Werkman cycle, metabolic flux analysis) [Propionibacterium freudenreichii]
Variants: metabolic engineering of Propionibacteriumfreudenreichii subsp. shermanii DSM 4902 for enhanced propionic acid fermentation by overexpression of pyruvate carboxylase, methylmalonyl-CoA decarboxylase, and methylmalonyl-CoA carboxyltransferase, three biotin-dependent carboxylases in the dicarboxylic acid pathway controlling the carbon fluxin the WoodWerkman cycle, from Propionibacterium acidipropionici ATCC 4875 in Propionibacterium shermani. The co-fermentation kinetics show that with more glycerol as carbon source, both the wild-type and Ps(pKPYC4) produce more propionic acid and succinic acid, but acetic acid formation is not as significantly affected, neither is the Gly/Glu ratio, metabolic flux analysis, detailed overview [Propionibacterium freudenreichii]
Cloning: gene mmc, co-overexpression of pyruvate carboxylase, methylmalonyl-CoA decarboxylase, and methylmalonyl-CoA carboxyltransferase from Propionibacterium acidipropionici ATCC 4875 in Propionibacterium shermanii, the MMC activity increases by 107% [Propionibacterium freudenreichii]
Names used: methylmalonyl-CoA carboxyltransferase [Propionibacterium freudenreichii]; MMC [Propionibacterium freudenreichii]

Shin, K.S.; Lee, S.K. Introduction of an acetyl-CoA carboxylation bypass into Escherichia coli for enhanced free fatty acid production (2017), Biores. Technol., 245, 1627-1633 .
Organisms: Propionibacterium freudenreichii subsp. shermanii, Propionibacterium freudenreichii subsp. shermanii KCTC5753
Natural substrates and products: (S)-methylmalonyl-CoA + pyruvate <=> propanoyl-CoA + oxaloacetate [Propionibacterium freudenreichii subsp. shermanii, Propionibacterium freudenreichii subsp. shermanii KCTC5753]
Function: metabolism (the enzyme provides an alternative pathway for malonyl-CoA synthesis and increases fatty acid production. The enzyme efficiently directs tricarboxylic acid cycle intermediates towards fatty acid synthesis during the acetyl-CoA carboxylation bypass) [Propionibacterium freudenreichii subsp. shermanii]
Cloning: expressed in Escherichia coli strain SBF15 [Propionibacterium freudenreichii subsp. shermanii]
Names used: methylmalonyl-CoA carboxyltransferase [Propionibacterium freudenreichii subsp. shermanii]; MMC [Propionibacterium freudenreichii subsp. shermanii]